MNXR169857: reaction in the MetaNetX namespace

Reaction: NADH + H(+) + 3-dehydro-4-O-phospho-L-erythronate = 4-O-phospho-D-threonate + NAD(+)
Mass and charge balanced.
Compounds:
- NADH (MNXM10; chebi:57945), C21H27N7O14P2, charge -2, SMILES NC(=O)C1=CN([C@@H]2O[C@H](COP(=O)([O-])OP(=O)([O-])OC[C@H]3O[C@@H](N4C=NC5=C4N=CN=C5N)[C@H](O)[C@@H]3O)[C@@H](O)[C@H]2O)C=CC1
- H(+) (MNXM1; mnx:PROTON), H, charge 1, SMILES [H+]
- 3-dehydro-4-O-phospho-L-erythronate (MNXM37714; chebi:136592), C4H4O8P, charge -3, SMILES O=C([O-])[C@@H](O)C(=O)COP(=O)([O-])[O-]
- 4-O-phospho-D-threonate (MNXM487341; chebi:136590), C4H6O8P, charge -3, SMILES O=C([O-])[C@@H](O)[C@H](O)COP(=O)([O-])[O-]
- NAD(+) (MNXM8; chebi:57540), C21H26N7O14P2, charge -1, SMILES NC(=O)C1=CC=C[N+]([C@@H]2O[C@H](COP(=O)([O-])OP(=O)([O-])OC[C@H]3O[C@@H](N4C=NC5=C4N=CN=C5N)[C@H](O)[C@@H]3O)[C@@H](O)[C@H]2O)=C1

The same reaction in each source database:
- MetaCyc RXN-18599: 4-phospho-D-threonate + NAD+ => 3-dehydro-4-phospho-L-erythronate + NADH + H+
- Rhea 52400: 4-O-phospho-D-threonate + NAD(+) = 3-dehydro-4-O-phospho-L-erythronate + NADH + H(+)
- ModelSEED rxn41472: NAD + (2S,3R)-2,3-dihydroxy-4-(phosphonooxy)butanoate = NADH + H+ + (2S)-2-hydroxy-3-oxo-4-(phosphonatooxy)butanoate
